iMM1415: Biomass and maintenance functions
Organism: Mus musculus
2 reactions.

1. ATP maintenance requirement (ATPM), EC 3.6.1.5, 3.6.3.34, 3.6.3.20, 3.6.3.53, 3.6.3.8, 3.6.3.32, 3.6.4.12, 3.6.3.48, 3.6.3.40, 3.6.3.9, 3.6.3.23, 3.6.3.22, 3.6.3.54, 3.6.3.1, 3.6.1.8, 3.6.3.29, 3.6.3.17, 3.6.3.50, 3.6.3.39, 3.6.3.19, 3.6.3.4, 3.6.3.35, 3.6.3.16, 3.6.4.4, 3.6.3.37, 3.6.4.8, 3.6.3.31, 3.6.3.6, 3.6.4.5, 3.6.3.52, 3.6.3.2, 3.6.3.14, 3.6.3.51, 3.6.3.25, 3.6.3.38, 3.6.3.33, 3.6.3.43, 3.6.4.10, 3.6.4.13, 3.6.3.3, 3.6.3.10, 3.6.3.24, 3.6.3.44, 3.6.3.15, 3.6.3.5, 3.6.1.3, 3.6.1.15, 3.6.4.2, 3.6.4.3, 3.6.3.42, 3.6.3.11, 3.6.3.28, 3.6.3.30, 3.6.4.1, 3.6.4.11, 3.6.3.47, 3.6.4.6, 3.6.3.36, 3.6.3.21, 3.6.3.12, 3.6.3.18, 3.6.3.26, 3.6.3.27, 3.6.3.7, 3.6.4.9, 3.6.4.7, 3.6.3.46, 3.6.3.41, 3.6.3.49
   ATP C10H12N5O13P3 + H2O -> ADP C10H12N5O10P2 + H+ + Phosphate  (cytosol)
   Rhea 13066, 13065; KEGG R00086; MetaNetX MNXR96131

2. Biomass mm 1 no glygln (BIOMASS_mm_1_no_glygln)
   0.6 L-Alanine + 0.033 AMP C10H12N5O7P + 0.377 L-Arginine + 0.2881 L-Asparagine + 0.359 L-Aspartate + 43.153 ATP C10H12N5O13P3 + 0.018 Chsterol c + 0.003 Cardiolipin (homo sapiens) + 0.0551 CMP C9H12N3O8P + 0.145 L-Cysteine + 0.0148 DAMP C10H12N5O6P + 0.0099 DCMP C9H12N3O7P + 0.0099 DGMP C10H12N5O7P + 0.0148 DTMP C10H13N2O8P + 0.322 L-Glutamine + 0.386 L-Glutamate + 0.538 Glycine + 0.0624 GMP C10H12N5O8P + 43.153 H2O + 0.143 L-Histidine + 0.324 L-Isoleucine + 0.564 L-Leucine + 0.57 L-Lysine + 0.138 L-Methionine + 0.01 Phosphatidylinositol (homo sapiens) + 0.069 Phosphatidylcholine (homo sapiens) + 0.026 Phosphatidylethanolamine (homo sapiens) + 0.001 Phosphatidylglycerol (homo sapiens) + 0.219 L-Phenylalanine + 0.313 L-Proline + 0.003 Phosphatidylserine (homo sapiens) + 0.43 L-Serine + 0.008 Sphingomyelin (homo sapiens) + 0.386 L-Threonine + 0.044 L-Tryptophan + 0.182 L-Tyrosine + 0.033 UMP C9H11N2O9P + 0.416 L-Valine -> 43.153 ADP C10H12N5O10P2 + 43.153 H+ + 43.153 Phosphate  (cytosol)
   MetaNetX MNXR96308